MNXR154678: 1,6-anhydro-N-acetyl-beta-muramate 6-phosphotransferase

Reaction: ATP (MNXM3) [side 1] + 1,6-anhydrous-N-Acetylmuramate (MNXM90585) [side 2] + H2O (WATER) [side 1] = ADP (MNXM40333) [side 1] + N-acetylmuramate 6-phosphate (MNXM729216) [side 1]
Mass and charge balanced. Transport between compartments.
Compounds:
- ATP (MNXM3; chebi:30616), C10H12N5O13P3, charge -4, SMILES NC1=NC=NC2=C1N=CN2[C@@H]1O[C@H](COP(=O)([O-])OP(=O)([O-])OP(=O)([O-])[O-])[C@@H](O)[C@H]1O
- 1,6-anhydrous-N-Acetylmuramate (MNXM90585; biggM:anhm), C11H16NO7, charge -1, SMILES CC(=O)NC1=COC(CO)C(O)C1OC(C)C(=O)[O-]
- H2O (WATER; mnx:WATER), H2O, charge 0, SMILES [H]O[H]
- ADP (MNXM40333; chebi:456216), C10H12N5O10P2, charge -3, SMILES NC1=NC=NC2=C1N=CN2[C@@H]1O[C@H](COP(=O)([O-])OP(=O)([O-])[O-])[C@@H](O)[C@H]1O
- N-acetylmuramate 6-phosphate (MNXM729216; biggM:acmum6p), C11H18NO11P, charge -2, SMILES CC(=O)NC1C(O)OC(COP(=O)([O-])O)C(O)C1OC(C)C(=O)[O-]

The same reaction in each source database:
- BiGG ANHMKw (1,6-anhydro-N-acetyl-beta-muramate 6-phosphotransferase): N-acetylmuramate 6-phosphate [cytosol] + ADP C10H12N5O10P2 [cytosol] + H+ [cytosol] = ATP C10H12N5O13P3 [cytosol] + H2O H2O [cytosol] + 1,6-anhydrous-N-Acetylmuramate [w]
